# BCH070
Type: synthetic organic

Targets:
 (pIC50 6.1; plasmodium falciparum dd2; PMID 31616928)
 (pIC50 5.6; plasmodium falciparum 3d7; SYBR Green I fluorescence; PMID 31616928)